# D-Lyxose
KEGG compound C00476

Properties:
- Formula: C5H10O5
- Exact mass: 150.0528
- Mol weight: 150.13

Reactions:
- D-Xylulose <=> D-Lyxose (R01898, EC 5.3.1.15)

Pathways:
- Pentose and glucuronate interconversions (map00040)

Classification:
- Compounds with biological roles > Carbohydrates > Monosaccharides > Aldoses

Comment:
- alpha-D-Lyxose

Cross-references:
- CAS: 1114-34-7
- PubChem: 3759
- ChEBI: 16789 82838
- PDB-CCD: LDY[PDBj] Z4W[PDBj]
- J-GLOBAL: J82.119E
